Relations of Homo sapiens LSM7 in Comparative Toxicogenomics Database, through Pathway Commons
This database curates links between chemicals and genes. Its gene-to-gene pairs are inferred by rule, often only because both genes are linked to the same chemical, so the cited papers may not show a direct effect.

LSM7 has its expression controlled by FGF2 [PMID 37664457].
LSM7 is affected by CGP 52608 [PMID 28238834]; Delta(9)-tetrahydrocannabinol [PMID 15454482]; Lactic Acid [PMID 30851411]; Vitamin E [PMID 19244175]; Yessotoxin [PMID 30679557]; atrazine [PMID 22378314]; bisphenol A [PMID 21786754, 30903817]; cobalt dichloride [PMID 19320972, 19376846]; coumestrol [PMID 19167446]; diazinon [PMID 22964155]; doxorubicin [PMID 29803840]; sodium arsenite [PMID 28595984, 29361514, 34032870]; torkinib [PMID 30679557]; valproic acid [PMID 29154799].
LSM7 is in a complex with RORA.